Pathway figure: Schematic of TGFB1 signaling pathway and its regulation
Paper: The Role of TGFβ Signaling in Squamous Cell Cancer: Lessons from Mouse Models. Adam B. Glick. J Skin Cancer. 2012;2012:249063. PMC3541634, F1
Possible Homo sapiens genes, matched automatically to the figure's text: SMURF1, SMAD3, SMAD7, SMAD2, SMAD4
Possible Mus musculus genes, matched automatically to the figure's text: Smurf1, Smad3, Smad7, Smad2, Smad4

Caption: Schematic of TGFβ1 signaling pathway and its regulation. TGFβ1 is secreted and sequestered in the extracellular matrix as a biologically inactive complex composed of the TGFβ1 peptide linked to the latency-associated peptide (LAP) and a member of the latent TGFβ-binding protein (LTBP) family. Activation of latent TGFβ1 allows binding of active peptide dimer to TβRII and formation of a heterotetrameric receptor complex Between TβRI and TβRII. Coreceptors such as betaglycan act to enhance TGFβ binding to its receptors. TβRII, phosphorylates the cytoplasmic domain of TβRI and activates its serine-threonine kinase activity towards the R-Smads, Smad2, or Smad3, Phosphorylation of an R-Smad for allows complex formation with Smad4 and translocation to the nucleus, where binding to SBE target sites in gene promoters activates transcription with many other cofactors. Dephosphorylation of R-Smads by Smad phosphatases such as PPM1A attenuate signaling and cause Smads to recycle to the cytoplasm. Smad7 can block type I receptor phosphorylation of R-Smads and in conjunction with E3 ubiquitin ligases such as Smurf1 cause polyubiquitination and degradation of TβRI. Smurf1 and similar proteins have also been implicated in degradation of R-Smads.
